Fbrs
Organism: Mus musculus
Protein name: Probable fibrosin-1

Receptors in cell-cell communication lists:
1. Gpc4 (Glypican-4): listed by NicheNet v1; predicted
2. Nrp1 (Neuropilin-1): listed by NicheNet v1; predicted